Pathway: purine nucleotide biosynthesis
Organism: Proteus mirabilis (strain HI4320)

Class: Purine metabolism

Regulator: HTH-type transcriptional repressor PurR, gene purR (PMI1399), UniProt B4EWM9
  Function: Is the main repressor of the genes involved in the de novo synthesis of purine nucleotides, regulating purB, purC, purEK, purF, purHD, purL, purMN and guaBA expression. PurR is allosterically activated to bind its cognate DNA by binding the purine corepressors, hypoxanthine or guanine, thereby effecting transcription repression.
